Ortholog: solute carrier family 25 (mitochondrial phosphate transporter), member 3
KEGG ortholog K15102
Symbol: SLC25A3, PHC, PIC

## Diseases
Mitochondrial phosphate carrier deficiency (H01348)

## Functional classification
KEGG Orthology (KO) > Brite Hierarchies > Protein families: signaling and cellular processes > Transporters
KEGG Orthology (KO) > Brite Hierarchies > Protein families: signaling and cellular processes > Exosome
Transporters > Solute carrier family (SLC) > SLC25: Mitochondrial carrier
Exosome > Exosomal proteins > Exosomal proteins of other body fluids (saliva and urine)

## Genes in model organisms
Homo sapiens (human): SLC25A3
Mus musculus (house mouse): Slc25a3
Drosophila melanogaster (fruit fly): Mpcp2, Mpcp1
Caenorhabditis elegans (nematode): C14C10.1, C33F10.12, F01G4.6, T05F1.8
Saccharomyces cerevisiae (budding yeast): PIC2, MIR1
Arabidopsis thaliana (thale cress): PHT3;3, PHT3;2, PHT3;1
Rattus norvegicus (rat): Slc25a3
Danio rerio (zebrafish): slc25a3b, slc25a3a
Schizosaccharomyces pombe (fission yeast): SPOM_SPBC1703.13C
Oryza sativa japonica (Japanese rice): 4330845, 4332333, 4335983, 4340459, 4347248, 4347806

## Cross-references
GO: 0015320
TC: 2.A.29.4

## References
Dolce V et al. The sequences of human and bovine genes of the phosphate carrier from mitochondria contain evidence of alternatively spliced forms. J Biol Chem 269:10451-60 (1994) PMID:8144629
